Ortholog: TIMELESS-interacting protein
KEGG ortholog K10904
Symbol: TIPIN

Functional classification:
  KEGG Orthology (KO) > Brite Hierarchies > Protein families: genetic information processing > DNA repair and recombination proteins
  DNA repair and recombination proteins > Eukaryotic Type > Check point factors > FPC (fork protection complex)

Genes in model organisms:
  Homo sapiens (human): TIPIN
  Mus musculus (house mouse): Tipin
  Drosophila melanogaster (fruit fly): CG10336
  Caenorhabditis elegans (nematode): tipn-1
  Arabidopsis thaliana (thale cress): AT3G02820
  Rattus norvegicus (rat): Tipin
  Danio rerio (zebrafish): tipin
  Oryza sativa japonica (Japanese rice): 4330814

References:
  Chou DM and Elledge SJ. Tipin and Timeless form a mutually protective complex required for genotoxic stress resistance and checkpoint function. Proc Natl Acad Sci U S A 103:18143-7 (2006) doi:10.1073/pnas.0609251103
